Ubiquitin-Like Protein UBD Promotes Cell Proliferation in Colorectal Cancer by Facilitating p53 Degradation
Ubiquitin-Like Protein UBD Promotes Cell Proliferation in Colorectal Cancer by Facilitating p53 Degradation. Hongbin Su, et al. Front Oncol. 2021;11:691347. PMC8327751, F8

A proposed model of UBD/p53 promoting CRC cell proliferation and tumorigenesis. UBD is upregulated in CRC, and may interact with p53 and facilitate p53 degradation through the proteasome pathway, which further promotes cell proliferation and cell cycle progression, ultimately, promotes CRC tumorigenesis.
